Regulon: SCO2386 regulon
Species: Streptomyces coelicolor A3(2)
Database: Abasy Atlas

Activated targets (1):
- SCO2387: strong evidence
